RPL18: pathway-derived functional interactions
Reactome functional interaction network. Organism: Homo sapiens.

- RPL18 acts on [catalysis, same complex, shared input] EEF1A1.
- RPL18 acts on [catalysis] EIF2S1, EIF2S2, EIF2S3.
- RPL18 acts on and is acted on by [catalysis, same complex, shared input] FAU, RPL10, RPL10A, RPL11, RPL12, RPL13, RPL13A, RPL14, RPL15, RPL17, RPL18A, RPL19, RPL21, RPL22, RPL23, RPL23A, RPL24, RPL26, RPL27, RPL27A, RPL28, RPL29, RPL3, RPL30, RPL31, RPL32, RPL34, RPL35, RPL35A, RPL36, RPL36A, RPL37, RPL37A, RPL38, RPL39, RPL4, RPL41, RPL5, RPL6, RPL7, RPL7A, RPL8, RPL9, RPLP0, RPLP1, RPLP2, RPS10, RPS11, RPS12, RPS13, RPS14, RPS15, RPS15A, RPS16, RPS17, RPS18, RPS19, RPS2, RPS20, RPS21, RPS23, RPS24, RPS25, RPS26, RPS27, RPS27A, RPS28, RPS29, RPS3, RPS3A, RPS4X, RPS4Y1, RPS5, RPS6, RPS7, RPS8, RPS9, RPSA, UBA52.
- RPL18 is acted on by [activation] DNAJC3, GRSF1.
- RPL18 is acted on by [catalysis, same complex, shared input] SECISBP2.
- RPL18 is acted on by [catalysis] SEC11A, SEC11C, SPCS1, SPCS2, SPCS3.
- RPL18 is functionally linked, without direction, to [same complex, shared input] CASC3, DDOST, EEFSEC, EIF4A3, EIF4G1, EIF5B, ETF1, GSPT1, GSPT2, IMPACT, MAGOH, MAGOHB, NCBP1, NCBP2, PABPC1, PPP2CA, PPP2R1A, PPP2R2A, RBM8A, RNPS1, RPN1, RPN2, SEC61B, SEC61G, SMG1, SMG5, SMG6, SMG7, SMG8, SMG9, SRP14, SRP19, SRP54, SRP68, SRP72, SRP9, SRPRA, SRPRB, SSR1, SSR2, SSR3, SSR4, TRAM1, UPF1, UPF2, UPF3A, UPF3B.
- RPL18 is functionally linked, without direction, to [same complex] EIF2AK4, GCN1.
- RPL18 is functionally linked, without direction, to [shared input] DCP1A, EEF2, EIF1AX, PNRC2.